2,4-didehydro-inositol (cpd32543) in ModelSEED biochemistry

formula C6H7O6, charge -1, mass 176.126; SMILES O=C1[C-](O)C(=O)[C@H](O)[C@@H](O)[C@@H]1O; InChIKey KWAOGGHHPYHYNN-FFEAPLRNSA-N

Synonyms: 2,4-diketo-inositol; 3-dehydro scyllo-inosose

MetaCyc CPD-15236

Consumed in:
- NADH + 2 H+ + 2,4-didehydro-inositol => NAD + 2-Inosose (rxn43968)
- H2O + 2,4-didehydro-inositol => 5-dehydro-L-gluconate (rxn45210)